Organism: Escherichia coli O1:K1 / APEC

Sub-pathway: lipid IV(A) from (3R)-3-hydroxytetradecanoyl-[acyl-carrier-protein] and UDP-N-acetyl-alpha-D-glucosamine
Step 1 of 6: Acyl-[acyl-carrier-protein]--UDP-N-acetylglucosamine O-acyltransferase, gene lpxA (Ecok1_01710), UniProt A1A7M5, EC 2.3.1.129
  a (3R)-hydroxyacyl-[ACP] + UDP-N-acetyl-alpha-D-glucosamine = a UDP-3-O-[(3R)-3-hydroxyacyl]-N-acetyl-alpha-D-glucosamine + holo-[ACP] [RHEA:67812]
  Location: Cytoplasm
  Function: Involved in the biosynthesis of lipid A, a phosphorylated glycolipid that anchors the lipopolysaccharide to the outer membrane of the cell.
  Evidence for the pathway: by sequence model
Step 2 of 6: UDP-3-O-acyl-N-acetylglucosamine deacetylase, gene lpxC (Ecok1_00870), UniProt A1A7E1, EC 3.5.1.108
  a UDP-3-O-[(3R)-3-hydroxyacyl]-N-acetyl-alpha-D-glucosamine + H2O = a UDP-3-O-[(3R)-3-hydroxyacyl]-alpha-D-glucosamine + acetate [RHEA:67816]
  Cofactors: Zn(2+)
  Function: Catalyzes the hydrolysis of UDP-3-O-myristoyl-N-acetylglucosamine to form UDP-3-O-myristoylglucosamine and acetate, the committed step in lipid A biosynthesis.
  Evidence for the pathway: by sequence model
Step 4 of 6: UDP-2,3-diacylglucosamine hydrolase, gene lpxH (Ecok1_04860), UniProt A1A8J0, EC 3.6.1.54
  UDP-2-N,3-O-bis[(3R)-3-hydroxytetradecanoyl]-alpha-D-glucosamine + H2O = 2-N,3-O-bis[(3R)-3-hydroxytetradecanoyl]-alpha-D-glucosaminyl 1-phosphate + UMP + 2 H(+) [RHEA:25213]
  Cofactors: Mn(2+)
  Location: Cell inner membrane; Peripheral membrane protein; Cytoplasmic side
  Evidence for the pathway: by sequence model
Step 5 of 6: Lipid-A-disaccharide synthase, gene lpxB (Ecok1_01720), UniProt A1A7M6, EC 2.4.1.182
  2-N,3-O-bis[(3R)-3-hydroxytetradecanoyl]-alpha-D-glucosaminyl 1-phosphate + UDP-2-N,3-O-bis[(3R)-3-hydroxytetradecanoyl]-alpha-D-glucosamine = lipid A disaccharide (E. coli) + UDP + H(+) [RHEA:22668]
  a lipid X + a UDP-2-N,3-O-bis[(3R)-3-hydroxyacyl]-alpha-D-glucosamine = a lipid A disaccharide + UDP + H(+) [RHEA:67828]
  Evidence for the pathway: by sequence model
Step 6 of 6: Tetraacyldisaccharide 4'-kinase, gene lpxK (Ecok1_08380), UniProt A1A9J2, EC 2.7.1.130
  a lipid A disaccharide + ATP = a lipid IVA + ADP + H(+) [RHEA:67840]
  Evidence for the pathway: by sequence model

Pathway: lipid IV(A) biosynthesis (glycolipid biosynthesis) in Escherichia coli O1:K1 / APEC.
